Ligand: Pi16
Organism: Mus musculus
Protein name: Peptidase inhibitor 16

Receptors in cell-cell communication lists:
- Tnfrsf21 (Tumor necrosis factor receptor superfamily member 21): listed by LIANA mouse consensus, OmniPath ligrecextra; PMID 32589946, 35922511
- Mfap3l (Microfibrillar-associated protein 3-like): listed by LIANA mouse consensus